A KEGG ortholog group

[Diseases]
Neurodevelopmental disorder with cerebellar atrophy and motor dysfunction (H02987)

[Functional classification]
KEGG Orthology (KO) > Brite Hierarchies > Protein families: genetic information processing > Messenger RNA biogenesis
KEGG Orthology (KO) > Brite Hierarchies > Protein families: genetic information processing > Spliceosome
Messenger RNA biogenesis > Eukaryotic type > mRNA surveillance and transport factors > Transport factors > eIF4F and regulatory proteins
Messenger RNA biogenesis > Eukaryotic type > mRNA surveillance and transport factors > mRNA cycle factors > P-body specific factors
Spliceosome > Other splicing related proteins > Proteins involved in snRNP biogenesis > SMN complex factors

Name of this ortholog: gem associated protein 5
KEGG ortholog K13133
Symbol: GEMIN5

[Genes in model organisms]
Homo sapiens (human): GEMIN5
Mus musculus (house mouse): Gemin5
Rattus norvegicus (rat): Gemin5
Danio rerio (zebrafish): gemin5

[References]
Gubitz AK et al. Gemin5, a novel WD repeat protein component of the SMN complex that binds Sm proteins. J Biol Chem 277:5631-6 (2002) doi:10.1074/jbc.M109448200
